Regulator: tRNA(Asn)
Type: small molecule
Organism: Homo sapiens
Identifier: CHEBI:29172

Targets:
- tRNA(Asn) (small molecule) up-regulates the quantity of Asn-tRNA(Asn) (small molecule) as its precursor. PMID 32788587